Reaction: NAD+ + H2O + Acetyl-protein <-> Nicotinamide + Protein + O-Acetyl-ADP-ribose (SABIO-RK)